Organism: Pseudomonas aeruginosa PAO1
Location: Cytoplasmic
General function: DNA topological change
Specific function: DNA topoisomerase type II (ATP-hydrolyzing) activity, DNA binding

Protein: topoisomerase IV subunit B (parE, PA4967)